Organism: Escherichia coli (strain K12 / MC4100 / BW2952)

Sub-pathway: L-isoleucine from 2-oxobutanoate
Step 2 of 4: Ketol-acid reductoisomerase (NADP(+)), gene ilvC (BWG_3459), UniProt C4ZZ44, EC 1.1.1.86
  (2R)-2,3-dihydroxy-3-methylbutanoate + NADP(+) = (2S)-2-acetolactate + NADPH + H(+) [RHEA:22068]
  (2R,3R)-2,3-dihydroxy-3-methylpentanoate + NADP(+) = (S)-2-ethyl-2-hydroxy-3-oxobutanoate + NADPH + H(+) [RHEA:13493]
  Cofactors: Mg(2+)
  Function: Involved in the biosynthesis of branched-chain amino acids (BCAA). Catalyzes an alkyl-migration followed by a ketol-acid reduction of (S)-2-acetolactate (S2AL) to yield (R)-2,3-dihydroxy-isovalerate. In the isomerase reaction, S2AL is rearranged via a Mg-dependent methyl migration to produce 3-hydroxy-3-methyl-2-ketobutyrate (HMKB). In the reductase reaction, this 2-ketoacid undergoes a metal-dependent reduction by NADPH to yield (R)-2,3-dihydroxy-isovalerate.
  Evidence for the pathway: by sequence model
Step 3 of 4: Dihydroxy-acid dehydratase, gene ilvD (BWG_3456), UniProt C4ZZ41, EC 4.2.1.9
  (2R)-2,3-dihydroxy-3-methylbutanoate => 3-methyl-2-oxobutanoate + H2O [RHEA:24809]
  (2R,3R)-2,3-dihydroxy-3-methylpentanoate => (S)-3-methyl-2-oxopentanoate + H2O [RHEA:27694]
  Cofactors: [2Fe-2S] cluster, Mg(2+)
  Function: Functions in the biosynthesis of branched-chain amino acids. Catalyzes the dehydration of (2R,3R)-2,3-dihydroxy-3-methylpentanoate (2,3-dihydroxy-3-methylvalerate) into 2-oxo-3-methylpentanoate (2-oxo-3-methylvalerate) and of (2R)-2,3-dihydroxy-3-methylbutanoate (2,3-dihydroxyisovalerate) into 2-oxo-3-methylbutanoate (2-oxoisovalerate), the penultimate precursor to L-isoleucine and L-valine, respectively.
  Evidence for the pathway: by sequence model

Pathway: L-isoleucine biosynthesis (amino-acid biosynthesis) in Escherichia coli (strain K12 / MC4100 / BW2952).
